# Uroporphyrinogen-III synthase (UROS, UniProt P10746)

Organism: Homo sapiens
EC: 4.2.1.75

## Reactions catalysed
Hydroxymethylbilane => Uroporphyrinogen III + Water

## Function
Catalyzes cyclization of the linear tetrapyrrole, hydroxymethylbilane, to the macrocyclic uroporphyrinogen III, the branch point for the various sub-pathways leading to the wide diversity of porphyrins. Porphyrins act as cofactors for a multitude of enzymes that perform a variety of processes within the cell such as methionine synthesis (vitamin B12) or oxygen transport (heme).